Pathway for colorectal family history referrals
Cancer Genetics Clinics and the Surgeon: A Valuable Role for Family History Screening. GL Williams, et al. Ann R Coll Surg Engl. 2007 Mar;89(2):127-129. PMC1964557, F1
